Candidate Homo sapiens genes, from OCR of the figure and alias matching: NODAL, COL1A2, ACVR2B, TGFBR2, ITGAV, PDGFRA, SMAD2, SMAD3, ROCK1, GRB2, DIAPH2, OCRL

Caption: The diagram was manually curated by combining in silico analysis of predicted hsa-miR-196a2-targeted signaling pathways involved in the pathogenesis of COPD and review of previous literatures. KEGG pathways (blue); predicted target genes of miR-196a2 (yellow box); other genes in the pathway network (white box); activate (black arrow); inhibit (red line). TGFB transforming growth factor beta, ACVR2B activin A receptor type IIB, SMAD2/3, human mothers against decapentaplegic homolog 2/3, ECM extracellular matrix, TGFBR2 TGFB receptor 2, ROCK1 rho-associated coiled-coil containing protein kinase 1, MLC myosin light chain, DIAPH2 diaphanous homolog 2, OCRL oculocerebrorenal syndrome of Lowe, COL3A1 collagen type 3 alpha 1, ITGB integrin beta, ITGAV integrin alpha V, FAK focal adhesion kinase, EPB4L2 erythrocyte membrane protein band 4-like 2, GF growth factor; PDGFRA platelet-derived growth factor receptor alpha polypeptide, GRB2 growth factor receptor binding protein 2, mSOS mammalian son of sevenless, RAS rat associated sarcoma, MEK mitogen-activated protein kinase and extracellular regulated kinase kinase, c-myc cellular oncogene originally identified as the transforming determinant of avian myelocytomatosis virus, c-Fos cellular oncogene homologue to that of FINKEL induce murine osteosarcoma, MAPK mitogen-activated protein kinase, c-Jun cellular Proto-oncogene protein Jun, cycD cyclin D, TLR Toll like receptor, TAK TGF-beta activated kinase, TNFa, Tumor necrosis factor alpha, IL-6 interleukin-6.
Paper: Association of MicroRNA-196a2 Variant with Response to Short-Acting β2-Agonist in COPD: An Egyptian Pilot Study. Manal S. Fawzy, et al. PLoS One. 2016;11(4):e0152834. PMC4820109, F3
Pathway figure: Association of MicroRNA-196a2 Variant with Response to Short-Acting B2-Agonist in COPD: An Egyptian Pilot Study
